Solute carrier family 7 member 5 (gene SLC7A5, UniProt A7Y463, BMDBP01738)

Organism: Bos taurus
Type: enzyme
General function: Involved in L-amino acid transmembrane transporter acti

Associated metabolites:
trans-Aconitic acid